ALAD (aminolevulinate dehydratase)
Signalling relations curated in SPIKE. Organism: Homo sapiens.

Interacts with: KPNA5 (IP) [PMID 16713569]; KPNA6 (IP) [PMID 16713569]